PRKAA1 (Homo sapiens): relations recorded in INOH
Pathway Commons derived these pairs by rule from the database's reactions. Any PMIDs belong to those reactions, and may not test the pair. Where INOH names a whole class, such as kinases, every member is listed, tested or not.

PRKAA1 changes the state of AKT1 [PMID 13678960, 15996891, 16303314]; AKT2 [PMID 13678960, 15996891, 16303314]; AKT3 [PMID 13678960, 15996891, 16303314].
PRKAA1 controls phosphorylation of AKT1 [PMID 15996891, 16303314]; AKT2 [PMID 15996891, 16303314]; AKT3 [PMID 15996891, 16303314]; TSC2 [PMID 14651849, 15647351, 15780592, 15963462, 17097148, 17277771 and 24 more].